Frovocimab Drug Metabolism (SMP0129682)

Organism: Homo sapiens
Category: Metabolic

Compounds and other labels in the diagram:
Amino acids; Protein